Reaction: RNase G degradation substrate mRNA (MNXM21620) = 2 ssRNAs (MNXM733352)
Not balanced or not checked.

The same reaction in each source database:
- ModelSEED: RNASE-G-DEGRADATION-SUBSTRATE-MRNA = 2 ssRNAs

Names: RXN0-6523.c; ribonuclease E
EC numbers: 3.1.26.12 (ribonuclease E)
Source identifiers: ModelSEED rxn26420
MetaNetX MNXR177737
